galactose-1-phosphate uridylyltransferase (Galactose-1-phosphate uridylyltransferase, galT, UniProt P09148)

Organism: Escherichia coli K-12
EC: 2.7.7.12
Copies in the complex: 2

Function
Involved in UDP-glucose:hexose-1-phosphate uridylyltransferase activity. UDP-glucose + alpha-D-galactose 1-phosphate = alpha-D-glucose 1-phosphate + UDP-galactose.

Reactions catalysed
Galactose 1-phosphate => Glucose 1-phosphate
Uridine diphosphate glucose => Uridine diphosphategalactose
Galactose 1-phosphate + Uridine diphosphate glucose => Uridine diphosphategalactose + Glucose 1-phosphate
α-D-glucose-1-phosphate + UDP-galactose => Uridine diphosphate glucose + Galactose 1-phosphate
Galactose 1-phosphate + Uridine diphosphate glucose => Uridine diphosphategalactose + α-D-glucose-1-phosphate